Diethylstilbestrol
Rodentia, Comparative Toxicogenomics Database, MeSH D004054

Effects on cell and tissue processes:
- Diethylstilbestrol results in increased positive regulation of intracellular estrogen receptor signaling pathway, in Uterus (PMID 30192161)
